TPR: pathway-derived functional interactions
Reactome functional interaction network. Organism: Homo sapiens.

- TPR acts on [activation, catalysis, same complex, shared input] KPNB1, RAN.
- TPR acts on [activation, catalysis] KPNA1.
- TPR acts on [activation, same complex, shared input] ALYREF, CASC3, EIF4A3, MAGOH, MAGOHB, NCBP1, NCBP2, NXF1, NXF2, NXT1, POLDIP3, RBM8A, RNPS1, SRRM1, UPF3B, XPO1.
- TPR acts on [activation, shared input] CDC40, CHTOP, DHX38, SARNP, SLU7, SRSF1, SRSF11, SRSF2, SRSF3, SRSF4, SRSF5, SRSF6, SRSF7, SRSF9, THOC1, THOC2, THOC3, THOC5, THOC6, THOC7, U2AF1, U2AF1L4, U2AF2, ZC3H11A.
- TPR acts on [activation] CPSF1, CPSF2, CPSF3, CPSF4, DDX20, EIF4E, FIP1L1, GEMIN2, GEMIN4, GEMIN5, GEMIN6, GEMIN7, GEMIN8, PHAX, SLBP, SMN1, SNRPB, SNRPD1, SNRPD2, SNRPD3, SNRPE, SNRPF, SNRPG, SNUPN, SYMPK, WDR33.
- TPR acts on [catalysis, same complex, shared input] RANBP2.
- TPR acts on [catalysis, same complex] UBE2I.
- TPR acts on [catalysis, same reaction] KPNA2.
- TPR acts on [catalysis] AGO2, AURKB, BIRC5, CDCA8, GCK, GCKR, HDAC4, HIKESHI, HNRNPC, HSPA1B, INCENP, IPO8, KPNA3, KPNA4, KPNA5, KPNA7, MDM2, PML, SP100, SUMO1, SUMO2, SUMO3, TOP2A, XPOT.
- TPR inhibits (-) [inhibition] IRF3, IRF7.
- TPR is acted on by [catalysis] CCNB1, CCNB2, CDK1, NEK6, NEK9.
- TPR is acted on by [expression control] CTCF.
- TPR is functionally linked, without direction, to [same complex, shared input] AAAS, BANF1, HMGA1, NDC1, NPM1, NUP107, NUP133, NUP153, NUP155, NUP160, NUP188, NUP205, NUP210, NUP214, NUP35, NUP37, NUP42, NUP43, NUP50, NUP54, NUP58, NUP62, NUP85, NUP88, NUP93, NUP98, POM121, POM121C, PSIP1, RAE1, SEC13, SEH1L.
- TPR is functionally linked, without direction, to [same complex] RANGAP1.
- TPR is functionally linked, without direction, to [same reaction] GLE1, PIAS3.
- TPR is functionally linked, without direction, to [shared input] DYNC1H1, DYNC1I1, DYNC1I2, DYNC1LI1, DYNC1LI2, DYNLL1, DYNLL2.
- TPR is inhibited by (-) [inhibition] ISG15.